Pathway figure: Bacterial TDP-Beta-l-rhamnose biosynthetic pathway. a Some RmlB variants require Mg2+. b R = bacterial glycan acceptor
Paper: Development of a spectrophotometric assay for high-throughput screening and mechanistic characterization of glucose-1-phosphate thymidylyltransferase inhibitors. Bronwyn E. Rowland, et al. RSC Chem Biol. 2026 Apr 24;7(6). PMC13173769, S1
Candidate Homo sapiens genes, from OCR of the figure and alias matching: MUC7, MCOLN1, ZFP36, SH3BP4, EMP1, DECR1

Caption: Bacterial TDP-β-l-rhamnose biosynthetic pathway. a Some RmlB variants require Mg2+. b R = bacterial glycan acceptor
